OptFlux repository model iBT721: Reactions with no subsystem (part 1 of 2)
Organism: Lactiplantibacillus plantarum WCFS1
404 reactions and 505 genes.

- H + Nicotinamide adenine dinucleotide reduced + Phenylacetaldehyde ⇌ NAD+ + Phenylethyl alcohol in the cytosol. aryl alcohol dehydrogenase (EC 1.1.1.90), encoded by lp_3054.
- apoprotein acyl carrier protein + CoA → Acyl carrier Protein + H + Adenosine 3 5 bisphosphate in the cytosol. acyl carrier protein synthase (EC 2.7.8.7), encoded by (lp_1629 and lp_0522) or (lp_1672 and lp_0522).
- Acyl carrier Protein + Malonyl CoA → CoA + Malonyl acyl carrier protein in the cytosol. Malonyl CoAacyl carrier protein S malonyltransferase (EC 2.3.1.39), encoded by lp_1673.
- Butyryl acyl carrier protein + H + Malonyl acyl carrier protein → 3 Oxohexanoyl acyl carrier protein + Acyl carrier Protein + CO2 in the cytosol. Butyryl acyl carrier proteinmalonyl acyl carrier proteinC acyltransferase decarboxylating (EC 2.3.1.41), encoded by lp_1675.
- 3 Oxohexanoyl acyl carrier protein + H + Nicotinamide adenine dinucleotide phosphate reduced → R 3 Hydroxyhexanoyl acp + NADP+ in the cytosol. 3R 3 Hydroxyhexanoyl acyl carrier proteinNADP oxidoreductase (EC 1.1.1.100), encoded by lp_1674.
- R 3 Hydroxyhexanoyl acp → trans Hex 2 enoyl acp + H2O in the cytosol. 3R 3 Hydroxybutanoyl acyl carrier protein hydro lyase (EC 4.2.1.58), encoded by lp_1677 or lp_1670.
- trans Hex 2 enoyl acp + H + Nicotinamide adenine dinucleotide reduced → Hexanoyl acyl carrier protein + NAD+ in the cytosol. Hexanoyl acyl carrier proteinmalonyl CoA C acyltransferase (EC 1.3.1.10), encoded by lp_1681.
- H + Hexanoyl acyl carrier protein + Malonyl acyl carrier protein → 3 Oxooctanoyl acyl carrier protein + Acyl carrier Protein + CO2 in the cytosol. Hexanoyl acyl carrier proteinmalonyl acyl carrier protein C acyltransferase (EC 2.3.1.41), encoded by lp_1675.
- 3 Oxooctanoyl acyl carrier protein + H + Nicotinamide adenine dinucleotide phosphate reduced → R 3 Hydroxyoctanoyl acyl carrier protein + NADP+ in the cytosol. 3R 3 Hydroxyoctanoyl acyl carrier proteinNADP oxidoreductase (EC 1.1.1.100), encoded by lp_1674.
- R 3 Hydroxyoctanoyl acyl carrier protein → trans Oct 2 enoyl acp + H2O in the cytosol. 3R 3 Hydroxybutanoyl acyl carrier protein hydro lyase (EC 4.2.1.58), encoded by lp_1677 or lp_1670.
- trans Oct 2 enoyl acp + H + Nicotinamide adenine dinucleotide reduced → NAD+ + Octanoyl acyl carrier protein in the cytosol. Octanoyl acyl carrier proteinmalonyl CoA C acyltransferase (EC 1.3.1.10), encoded by lp_1681.
- H + Malonyl acyl carrier protein + Octanoyl acyl carrier protein → 3 Oxodecanoyl acyl carrier protein + Acyl carrier Protein + CO2 in the cytosol. Octanoyl acyl carrier proteinmalonyl acyl carrier protein C acyltransferase decarboxylating (EC 2.3.1.41), encoded by lp_1675.
- 3 Oxodecanoyl acyl carrier protein + H + Nicotinamide adenine dinucleotide phosphate reduced → 3R 3 Hydroxydecanoyl acyl carrier protein + NADP+ in the cytosol. 3R 3 Hydroxydecanoyl acyl carrier proteinNADP oxidoreductase (EC 1.1.1.100), encoded by lp_1674.
- 3R 3 Hydroxydecanoyl acyl carrier protein → trans Dec 2 enoyl acyl carrier protein + H2O in the cytosol. 3R 3 Hydroxybutanoyl acyl carrier protein hydro lyase (EC 4.2.1.58), encoded by lp_1677 or lp_1670.
- trans Dec 2 enoyl acyl carrier protein + H + Nicotinamide adenine dinucleotide reduced → Decanoyl acyl carrier protein + NAD+ in the cytosol. Decanoyl acyl carrier proteinmalonyl CoA C acyltransferase (EC 1.3.1.10), encoded by lp_1681.
- Decanoyl acyl carrier protein + H + Malonyl acyl carrier protein → 3 Oxododecanoyl acyl carrier protein + Acyl carrier Protein + CO2 in the cytosol. Decanoyl acyl carrier proteinmalonyl acyl carrier protein C acyltransferase (EC 2.3.1.41), encoded by lp_1675.
- 3 Oxododecanoyl acyl carrier protein + H + Nicotinamide adenine dinucleotide phosphate reduced → R 3 Hydroxydodecanoyl acyl carrier protein + NADP+ in the cytosol. 3R 3 Hydroxydodecanoyl acyl carrier proteinNADP oxidoreductase (EC 1.1.1.100), encoded by lp_1674.
- R 3 Hydroxydodecanoyl acyl carrier protein → trans Dodec 2 enoyl acyl carrier protein + H2O in the cytosol. 3R 3 Hydroxybutanoyl acyl carrier protein hydro lyase (EC 4.2.1.58), encoded by lp_1677 or lp_1670.
- trans Dodec 2 enoyl acyl carrier protein + H + Nicotinamide adenine dinucleotide reduced → Dodecanoyl acyl carrier protein + NAD+ in the cytosol. Dodecanoyl acyl carrier protein malonyl CoA C acyltransferase (EC 1.3.1.10), encoded by lp_1681.
- Dodecanoyl acyl carrier protein + H + Malonyl acyl carrier protein → 3 Oxotetradecanoyl acyl carrier protein + Acyl carrier Protein + CO2 in the cytosol. Dodecanoyl acyl carrier proteinmalonyl acyl carrier protein C acyltransferase (EC 2.3.1.41), encoded by lp_1675.
- 3 Oxotetradecanoyl acyl carrier protein + H + Nicotinamide adenine dinucleotide phosphate reduced → 3R 3 Hydroxytetradecanoyl acyl carrier protein + NADP+ in the cytosol. 3R 3 Hydroxytetradecanoyl acyl carrier proteinNADP oxidoreductase (EC 1.1.1.100), encoded by lp_1674.
- 3R 3 Hydroxytetradecanoyl acyl carrier protein → trans Tetradec 2 enoyl acyl carrier protein + H2O in the cytosol. 3R 3 Hydroxypalmitoyl acyl carrier protein hydro lyase (EC 4.2.1.58), encoded by lp_1677 or lp_1670.
- trans Tetradec 2 enoyl acyl carrier protein + H + Nicotinamide adenine dinucleotide reduced → NAD+ + Tetradecanoyl acyl carrier protein in the cytosol. Tetradecanoyl acyl carrier proteinmalonyl CoA C acyltransferase (EC 1.3.1.10), encoded by lp_1681.
- 0.12 cis Hexadec 2 enoyl acyl carrier protein + 0.32 cis Octadec 2 enoyl acyl carrier protein + 0.01 1 Acyl sn glycerol 3 phosphate Lb plantarum specific + 0.25 cyclopropanoyl octadecanoyl acyl carrier protein + 0.26 Hexadecanoyl acyl carrier protein + 0.02 Octadecanoyl acyl carrier protein + 0.03 Tetradecanoyl acyl carrier protein → Acyl carrier Protein + 0.01 phosphatidic acid Lb plantarum specific in the cytosol. 1 Acyl glycerol 3 phosphate acyltransferase Lb plantarum specific (EC 2.3.1.51), encoded by lp_2060.
- CTP + H + 0.01 phosphatidic acid Lb plantarum specific ⇌ 0.01 CDPdiacylglycerol LPL specific + Diphosphate in the cytosol. CDP Diacylglycerol synthetase LPL specific (EC 2.7.7.41), encoded by lp_2050.
- 0.01 CDPdiacylglycerol LPL specific + sn Glycerol 3 phosphate ⇌ CMP + H + 0.01 Phosphatidylglycerophosphate LPL specific in the cytosol. Phosphatidylglycerol synthase LPL specific (EC 2.7.8.5), encoded by lp_2303.
- H2O + 0.01 Phosphatidylglycerophosphate LPL specific → 0.01 Phospatidylglycerol LPL specific + Phosphate in the cytosol. Phosphatidylglycerol phosphate phosphatase LPL specific (EC 3.1.3.27), no gene assigned.
- 0.02 Phospatidylglycerol LPL specific ⇌ 0.01 Cardiolipin LPL specific + Glycerol in the cytosol. Cardiolipin Synthase LPL specific, encoded by lp_3273.
- 0.1294 capsular polysaccharide linkage unit LPL specific + 0.000617 DNA LPL specific + 0.00013 lipoteichoic acid n25 LPL specific + 1e-05 moldybdopterin guanine dinucleotide + 0.1462 peptidoglycan with D lac as C terminal residue to form pentadepsipeptide + 0.00243 L plantarum specific protein composition for biomass version 60 + 0.002784 RNA LPL specific + 0.01378 ribitol teichoic acid n25 with glucose substitutions + 27.2 ATP + 1e-05 Biotin + 1.8e-05 Cardiolipin LPL specific + 0.0002 CoA + 27.2 H2O + 0.000164 1 lysyl phosphatidyl glycerol LPL specific + 0.002 NAD+ + 0.000625 Phospatidylglycerol LPL specific + 1e-06 Pyridoxal 5 phosphate + 1e-05 5 6 7 8 Tetrahydrofolate + 1e-05 Thiamine diphosphate + 0.0002 Undecaprenyl diphosphate → 27.2 ADP + 27.2 H + 27.2 Phosphate in the cytosol. biomass equation LPL specific, no gene assigned. Closed in the default model.
- 0.1294 capsular polysaccharide linkage unit LPL specific + 0.000596 DNA LPL specific + 0.00013 lipoteichoic acid n25 LPL specific + 1e-05 moldybdopterin guanine dinucleotide + 0.1462 peptidoglycan with D lac as C terminal residue to form pentadepsipeptide + 0.001717 L plantarum specific protein composition for biomass version 60 + 0.002906 RNA LPL specific + 0.01378 ribitol teichoic acid n25 with glucose substitutions + 1e-05 Biotin + 1.8e-05 Cardiolipin LPL specific + 0.0002 CoA + 0.000164 1 lysyl phosphatidyl glycerol LPL specific + 0.002 NAD+ + 0.000625 Phospatidylglycerol LPL specific + 1e-06 Pyridoxal 5 phosphate + 1e-05 5 6 7 8 Tetrahydrofolate + 1e-05 Thiamine diphosphate + 0.0002 Undecaprenyl diphosphate → in the cytosol. biomass equation LPL Retentostat B t576h No ATP costs, no gene assigned.
- D Glyceraldehyde + H + Nicotinamide adenine dinucleotide reduced ⇌ Glycerol + NAD+ in the cytosol. alcohol dehydrogenase glycerol (EC 1.1.1.1), encoded by lp_2873 or lp_1665.
- ATP + Glycerol → ADP + sn Glycerol 3 phosphate + H in the cytosol. glycerol kinase (EC 2.7.1.30), encoded by lp_0834 or lp_0370.
- CTP + sn Glycerol 3 phosphate + H → CDPglycerol + Diphosphate in the cytosol. glycerol 3 phosphate cytidylyltransferase (EC 2.7.7.39), encoded by lp_0267 or lp_1248.
- CDPglycerol + Undecaprenyl diphospho N acetylglucosamine N acetylmannosamine → CMP + H + Undecaprenyl diphospho N acetylglucosamine N acetylmannosamine glycerolphosphate in the cytosol. CDP glycerol glycerophosphotransferase (EC 2.7.8.12), encoded by lp_0268 or lp_0269.
- 25 CDPribitol + Undecaprenyl diphospho N acetylglucosamine N acetylmannosamine glycerolphosphate → 25 CMP + 25 H + undecaprenyl teichoic acid with ribitol in the cytosol. CDP ribitol phosphoribitoltransferase 25 units with ribitol P, encoded by (lp_1818 and (lp_0343 and lp_0344)) or (lp_1819 and (lp_0343 and lp_0344)) or (lp_1977 and (lp_0343 and lp_0344)).
- sn Glycerol 3 phosphate + NAD+ ⇌ Dihydroxyacetone phosphate + H + Nicotinamide adenine dinucleotide reduced in the cytosol. glycerol 3 phosphate dehydrogenase NAD (EC 1.1.1.94), encoded by lp_0756.
- Dihydroxyacetone phosphate + H2O → Dihydroxyacetone + Phosphate in the cytosol. alkaline phosphatase (EC 3.1.3.1), no gene assigned.
- D Fructose 6 phosphate ⇌ Dihydroxyacetone + Glyceraldehyde 3 phosphate in the cytosol. fructose 6 phosphate aldolase (EC 4.1.2), encoded by lp_2600 or lp_3617.
- D Fructose 1 6 bisphosphate ⇌ Dihydroxyacetone phosphate + Glyceraldehyde 3 phosphate in the cytosol. fructose bisphosphate aldolase (EC 4.1.2.13), encoded by lp_0330.
- Dihydroxyacetone phosphate ⇌ Glyceraldehyde 3 phosphate in the cytosol. triose phosphate isomerase (EC 5.3.1.1), encoded by lp_0791.
- Glyceraldehyde 3 phosphate + NAD+ + Phosphate ⇌ 3 Phospho D glyceroyl phosphate + H + Nicotinamide adenine dinucleotide reduced in the cytosol. glyceraldehyde 3 phosphate dehydrogenase NAD (EC 1.2.1.12), encoded by lp_0789.
- 3 Phospho D glyceroyl phosphate + ADP ⇌ 3 Phospho D glycerate + ATP in the cytosol. phosphoglycerate kinase (EC 2.7.2.3), encoded by lp_0790.
- 3 Phospho D glycerate + NAD+ → 3 Phosphohydroxypyruvate + H + Nicotinamide adenine dinucleotide reduced in the cytosol. phosphoglycerate dehydrogenase (EC 1.1.1.95), encoded by lp_0203 or lp_0785 or lp_2790.
- 3 Phospho D glycerate ⇌ D Glycerate 2 phosphate in the cytosol. phosphoglycerate mutase (EC 5.4.2.1), encoded by lp_0205 or lp_0900 or lp_0901 or lp_1785 or lp_2170 or lp_2785 or lp_2868 or lp_3170 or lp_0597.
- D Glycerate 2 phosphate ⇌ H2O + Phosphoenolpyruvate in the cytosol. enolase (EC 4.2.1.11), encoded by lp_0792 or lp_1920.
- Phosphoenolpyruvate + Shikimate 5 phosphate ⇌ 5 O 1 Carboxyvinyl 3 phosphoshikimate + Phosphate in the cytosol. 3 phosphoshikimate 1 carboxyvinyltransferase (EC 2.5.1.19), encoded by lp_2035.
- 5 O 1 Carboxyvinyl 3 phosphoshikimate → Chorismate + Phosphate in the cytosol. chorismate synthase (EC 4.2.3.5), encoded by lp_2037.
- Chorismate + L Glutamine → 4 amino 4 deoxychorismate + L Glutamate in the cytosol. 4 amino 4 deoxychorismate synthase (EC 2.6.1.85), no gene assigned.
- 4 amino 4 deoxychorismate → 4 Aminobenzoate + H + Pyruvate in the cytosol. 4 aminobenzoate synthase (EC 4.1.3.38), no gene assigned.
- 2 Amino 4 hydroxy 6 hydroxymethyl 7 8 dihydropteridine diphosphate + 4 Aminobenzoate → Dihydropteroate + Diphosphate in the cytosol. dihydropteroate synthase (EC 2.5.1.15), encoded by lp_3294.
- ATP + Dihydropteroate + L Glutamate → ADP + 7 8 Dihydrofolate + H + Phosphate in the cytosol. dihydrofolate synthase (EC 6.3.2.12), encoded by lp_3296 or lp_2321.
- 7 8 Dihydrofolate + H + Nicotinamide adenine dinucleotide phosphate reduced ⇌ NADP+ + 5 6 7 8 Tetrahydrofolate in the cytosol. dihydrofolate reductase (EC 1.5.1.3), encoded by lp_1869.
- 10 Formyltetrahydrofolate + 5 Amino 1 5 Phospho D ribosyl imidazole 4 carboxamide ⇌ 5 Formamido 1 5 phospho D ribosyl imidazole 4 carboxamide + 5 6 7 8 Tetrahydrofolate in the cytosol. phosphoribosylaminoimidazolecarboxamide formyltransferase (EC 2.1.2.3), encoded by lp_2720.
- H2O + IMP ⇌ 5 Formamido 1 5 phospho D ribosyl imidazole 4 carboxamide in the cytosol. IMP cyclohydrolase (EC 3.5.4.10), encoded by lp_2720.
- ATP + Formate + 5 6 7 8 Tetrahydrofolate → 10 Formyltetrahydrofolate + ADP + Phosphate in the cytosol. formate tetrahydrofolate ligase (EC 6.3.4.3), encoded by lp_1779.
- 10 Formyltetrahydrofolate + N1 5 Phospho D ribosyl glycinamide ⇌ N2 Formyl N1 5 phospho D ribosyl glycinamide + H + 5 6 7 8 Tetrahydrofolate in the cytosol. phosphoribosylglycinamide formyltransferase (EC 2.1.2.2), encoded by lp_2721.
- ATP + N2 Formyl N1 5 phospho D ribosyl glycinamide + L Glutamine + H2O → ADP + 2 Formamido N1 5 phospho D ribosyl acetamidine + L Glutamate + 2 H + Phosphate in the cytosol. phosphoribosylformylglycinamidine synthase (EC 6.3.5.3), encoded by lp_2724 and lp_2725 and lp_2726.
- ATP + 2 Formamido N1 5 phospho D ribosyl acetamidine → ADP + 5 amino 1 5 phospho D ribosyl imidazole + H + Phosphate in the cytosol. phosphoribosylaminoimidazole synthetase (EC 6.3.3.1), encoded by lp_2722.
- 5 amino 1 5 phospho D ribosyl imidazole + H2O → 4 Amino 5 hydroxymethyl 2 methylpyrimidine + Glycolaldehyde + 0.5 O2 + Phosphate in the cytosol. 4 amino 5 hydroxymethyl 2 methylpyrimidine synthetase, encoded by lp_3492 or lp_1072 or lp_2936.
- 5 amino 1 5 phospho D ribosyl imidazole + CO2 → 5 amino 1 5 phospho D ribosyl imidazole 4 carboxylate + H in the cytosol. phosphoribosylaminoimidazole carboxylase (EC 4.1.1.21), encoded by (lp_2728 and lp_2729) or (lp_1141 and lp_2729).
- 5 amino 1 5 phospho D ribosyl imidazole 4 carboxylate + L Aspartate + ATP ⇌ S 2 5 Amino 1 5 phospho D ribosyl imidazole 4 carboxamidosuccinate + ADP + H + Phosphate in the cytosol. phosphoribosylaminoimidazolesuccinocarboxamide synthase (EC 6.3.2.6), encoded by lp_2727.
- S 2 5 Amino 1 5 phospho D ribosyl imidazole 4 carboxamidosuccinate → 5 Amino 1 5 Phospho D ribosyl imidazole 4 carboxamide + Fumarate in the cytosol. adenylosuccinate lyase (EC 4.3.2.2), encoded by lp_3269.
- N omega L Arginino succinate ⇌ L Arginine + Fumarate in the cytosol. argininosuccinate lyase (EC 4.3.2.1), encoded by lp_0776.
- Fumarate + H + Nicotinamide adenine dinucleotide reduced ⇌ NAD+ + Succinate in the cytosol. fumarate reductase NADH, no gene assigned.
- Menaquinone 7 + Succinate ⇌ Fumarate + Menaquinol 7 in the cytosol. succinate dehydrogenase menaquinone 7 (EC 1.3.5.1), encoded by lp_0952 or lp_0055 or lp_1425 or lp_3491.
- Fumarate + H2O ⇌ L Malate in the cytosol. fumarase (EC 4.2.1.2), encoded by lp_1112.
- H + L Malate → CO2 + L Lactate in the cytosol. malolactic enzyme, encoded by lp_1118.
- L Lactate + NAD+ ⇌ H + Nicotinamide adenine dinucleotide reduced + Pyruvate in the cytosol. L lactate dehydrogenase (EC 1.1.1.27), encoded by lp_1101 or lp_0537.
- 2 Oxobutanoate + H + Pyruvate → S 2 Aceto 2 hydroxybutanoate + CO2 in the cytosol. 2 aceto 2 hydroxybutanoate synthase (EC 2.2.1.6), encoded by lp_1005.
- H + 2 Pyruvate → S 2 Acetolactate + CO2 in the cytosol. acetolactate synthase Also catalyzes ACHBS (EC 4.1.3.18), encoded by lp_1005.
- S 2 Acetolactate + H → R Acetoin + CO2 in the cytosol. acetolactate decarboxylase (EC 4.1.1.5), encoded by lp_2030.
- 2 Aminoethyl phosphonate + Pyruvate → L Alanine + Phosphonoacetaldehyde in the cytosol. 2 aminoethylphosphonate pyruvate transaminase (EC 2.6.1.37), encoded by lp_0710.
- L Alanine ⇌ D Alanine in the cytosol. alanine racemase (EC 5.1.1.1), encoded by lp_0523.
- D Alanine + ATP + D Lactate ⇌ ADP + D Alanyl D lactate + Phosphate in the cytosol. D alanine D lactate ligase reversible, encoded by lp_2345.
- D Alanyl D lactate + ATP + UDP N acetylmuramoyl L alanyl D gamma glutamyl meso 2 6 diaminopimelate → ADP + H + Phosphate + UDP N acetylmuramoyl L alanyl D glutamyl meso 2 6 diaminopimeloyl D alanyl D lactate in the cytosol. UDP N acetylmuramoyl L alanyl D glutamyl meso 2 6 diaminopimeloyl D alanyl D lactate synthetase, encoded by lp_0518.
- Undecaprenyl phosphate + UDP N acetylmuramoyl L alanyl D glutamyl meso 2 6 diaminopimeloyl D alanyl D lactate → Undecaprenyl diphospho N acetylmuramoyl L alanyl D glutamyl meso 2 6 diaminopimeloyl D alanyl D lactate + UMP in the cytosol. phospho N acetylmuramoyl pentapeptide transferase meso 2 6 diaminopimelate (EC 2.7.8.13), encoded by lp_2199.
- UDP N acetyl D glucosamine + Undecaprenyl diphospho N acetylmuramoyl L alanyl D glutamyl meso 2 6 diaminopimeloyl D alanyl D lactate → H + Undecaprenyl diphospho N acetylmuramoyl N acetylglucosamine L alanyl D glutamyl meso 2 6 diaminopimeloyl D alanyl D lactate + UDP in the cytosol. UDP N acetylglucosamine N acetylmuramyl pentapeptide pyrophosphoryl undecaprenol N acetylglucosamine transferase, encoded by lp_2196.
- Undecaprenyl diphospho N acetylmuramoyl N acetylglucosamine L alanyl D glutamyl meso 2 6 diaminopimeloyl D alanyl D lactate → peptidoglycan with D lac as C terminal residue to form pentadepsipeptide + Undecaprenyl diphosphate in the cytosol. peptidoglycan glycosyltransferase, encoded by (lp_1751 and lp_1413 and lp_2200) or (lp_1751 and lp_1413 and lp_1568).
- dTDP 6 deoxy L mannose + 5 H2O + 2 UDPglucose + 2 UDPgalactose ⇌ capsular polysaccharide linkage unit LPL specific + dTDP + 6 H + 3 UDP + UMP in the cytosol. CPS synthase complex LPL specific, encoded by (lp_1177 and lp_1178 and lp_1179 and lp_1180 and lp_1181 and lp_1182 and lp_1183 and lp_1184 and lp_1185) or (lp_1197 and lp_1198 and lp_1199 and lp_1201 and lp_1202 and lp_1203 and lp_1204 and lp_1205 and lp_1206) or (lp_1215 and lp_1216 and lp_1220 and lp_1221 and lp_1222 and lp_1224 and lp_1225 and lp_1226 and lp_1227) or (lp_2099 and lp_2100 and lp_2101 and lp_2102 and lp_2103 and lp_2104 and lp_2106 and lp_2107 and lp_2108).
- 2 dTDP 6 deoxy L mannose + 4 H2O + UDPglucose + UDPgalactose ⇌ capsular polysaccharide linkage unit LPL specific + 2 dTDP + 5 H + UDP + UMP in the cytosol. CPS synthase complex LPL specific, encoded by (lp_1177 and lp_1178 and lp_1179 and lp_1180 and lp_1181 and lp_1182 and lp_1183 and lp_1184 and lp_1185) or (lp_1197 and lp_1198 and lp_1199 and lp_1201 and lp_1202 and lp_1203 and lp_1204 and lp_1205 and lp_1206) or (lp_1215 and lp_1216 and lp_1220 and lp_1221 and lp_1222 and lp_1224 and lp_1225 and lp_1226 and lp_1227) or (lp_2099 and lp_2100 and lp_2101 and lp_2102 and lp_2103 and lp_2104 and lp_2106 and lp_2107 and lp_2108).
- ATP + dTMP ⇌ ADP + dTDP in the cytosol. dTMP kinase (EC 2.7.4.9), encoded by lp_0703.
- ATP + UMP → ADP + UDP in the cytosol. uridylate kinase UMP, encoded by lp_2053.
- 0.01 lipoteichoic acid n25 LPL specific + 25 D Alanine + 25 ATP → 0.01 Lipoteichoic acid n25 with 100 D Ala substitutions LPL specific + 25 ADP + 25 Phosphate in the cytosol. D Alanine lipoteichoic acid ligase (EC 6.3.2.16), encoded by (lp_2019 and lp_2018 and lp_2017 and lp_2016) or (lp_2019 and lp_2018 and lp_1406 and lp_2016).
- teichoic acid containing ribitol P + 25 D Alanine + 25 ATP → ribitol teichoic acid n25 with D Ala substitutions + 25 ADP + 25 Phosphate in the cytosol. D Alanine ribitol teichoic acid ligase, encoded by (lp_2019 and lp_2018 and lp_2017 and lp_2016) or (lp_2019 and lp_2018 and lp_1406 and lp_2016).
- L Alanine + Pyridoxal ⇌ H + Pyridoxamine + Pyruvate in the cytosol. alanine transaminase (EC 2.6.1.30), no gene assigned.
- ATP + Pyridoxamine → ADP + H + Pyridoxamine 5 phosphate in the cytosol. pyridoxal kinase Pyridoxamine (EC 2.7.1.35), encoded by lp_0863.
- H2O + Pyridoxamine 5 phosphate → Phosphate + Pyridoxamine in the cytosol. hypothetical enzyme (EC 3.1.3.74), no gene assigned.
- L Aspartate 4 semialdehyde + Pyruvate → 2 3 Dihydrodipicolinate + H + 2 H2O in the cytosol. dihydrodipicolinate synthase (EC 4.2.1.52), encoded by lp_2123 or lp_2685.
- 2 3 Dihydrodipicolinate + H + Nicotinamide adenine dinucleotide phosphate reduced → NADP+ + 2 3 4 5 Tetrahydrodipicolinate in the cytosol. dihydrodipicolinate reductase NADPH (EC 1.3.1.26), encoded by lp_1874.
- Acetyl CoA + H2O + 2 3 4 5 Tetrahydrodipicolinate ⇌ N Acetyl L 2 amino 6 oxopimelate + CoA in the cytosol. apolipoprotein N acyl transferase (EC 2.3.1.89), encoded by lp_2264.
- H2O + Succinyl CoA + 2 3 4 5 Tetrahydrodipicolinate → CoA + N Succinyl 2 L amino 6 oxoheptanedioate in the cytosol. tetrahydropicolinate succinylase (EC 2.3.1.117), encoded by lp_2264.
- 2 Oxoglutarate + N Succinyl LL 2 6 diaminoheptanedioate ⇌ L Glutamate + N Succinyl 2 L amino 6 oxoheptanedioate in the cytosol. succinyldiaminopimelate transaminase (EC 2.6.1.17), encoded by lp_0339.
- N2 Acetyl L ornithine + 2 Oxoglutarate ⇌ N Acetyl L glutamate 5 semialdehyde + L Glutamate in the cytosol. acetylornithine transaminase (EC 2.6.1.11), encoded by lp_0531.
- N Acetyl L glutamate 5 semialdehyde + NADP+ + Phosphate ⇌ N Acetyl L glutamyl 5 phosphate + H + Nicotinamide adenine dinucleotide phosphate reduced in the cytosol. N acetyl g glutamyl phosphate reductase (EC 1.2.1.38), encoded by lp_0528 or lp_0487.
- 2 Oxoglutarate + L Tryptophan ⇌ L Glutamate + Indolepyruvate in the cytosol. aromatic amino acid transaminase Trp aKG (EC 2.6.1.27), encoded by lp_1280 or lp_2684.
- 2 Oxoglutarate + L Aspartate ⇌ L Glutamate + Oxaloacetate in the cytosol. aspartate transaminase (EC 2.6.1.1), encoded by lp_1739.
- 4 Hydroxy L glutamate + 2 Oxoglutarate ⇌ D 4 Hydroxy 2 oxoglutarate + L Glutamate in the cytosol. aspartate transaminase (EC 2.6.1.1), encoded by lp_1739.
- 2 Oxoglutarate + L Cysteine + H ⇌ L Glutamate + Mercaptopyruvate in the cytosol. aspartate transaminase (EC 2.6.1.1), encoded by lp_1739.
- 2 Oxoglutarate + L Tyrosine ⇌ 3 4 Hydroxyphenyl pyruvate + L Glutamate in the cytosol. aspartate transaminase (EC 2.6.1.1), encoded by lp_1280 or lp_2684 or lp_1739.
- 2 Oxoglutarate + L Tyrosine ⇌ 3 4 Hydroxyphenyl pyruvate + L Glutamate in the cytosol. tyrosine transaminase (EC 2.6.1.5), encoded by lp_2551.
- 2 Oxoglutarate + L Phenylalanine ⇌ L Glutamate + Phenylpyruvate in the cytosol. aspartate transaminase (EC 2.6.1.1), encoded by lp_1280 or lp_2684 or lp_1739.
- ATP + L Glutamate + Ammonium → ADP + L Glutamine + H + Phosphate in the cytosol. glutamine synthetase (EC 6.3.1.2), encoded by lp_1581.
- L Aspartate + ATP + L Glutamine + H2O → AMP + L Asparagine + L Glutamate + H + Diphosphate in the cytosol. asparagine synthase glutamine hydrolysing (EC 6.3.5.4), encoded by lp_0980 or lp_3085.
- L Asparagine + H2O → L Aspartate + Ammonium in the cytosol. L asparaginase (EC 3.5.1.1), encoded by lp_2738.
- L Aspartate + GTP + IMP → N6 1 2 Dicarboxyethyl AMP + GDP + 2 H + Phosphate in the cytosol. adenylosuccinate synthetase (EC 6.3.4.4), encoded by lp_3270.
- N6 1 2 Dicarboxyethyl AMP → AMP + Fumarate in the cytosol. adenylosuccinate lyase (EC 4.3.2.2), encoded by lp_3269.
- L Aspartate + ATP + L Citrulline → AMP + N omega L Arginino succinate + H + Diphosphate in the cytosol. argininosuccinate synthase (EC 6.3.4.5), encoded by lp_0775.
- L Aspartate + H → beta Alanine + CO2 in the cytosol. aspartate 1 decarboxylase (EC 4.1.1.11), encoded by lp_0579.
- L Aspartate + Carbamoyl phosphate → N Carbamoyl L aspartate + H + Phosphate in the cytosol. aspartate carbamoyltransferase (EC 2.1.3.2), encoded by lp_2703.
- S Dihydroorotate + H2O ⇌ N Carbamoyl L aspartate + H in the cytosol. dihydroorotase (EC 3.5.2.3), encoded by lp_2702.
- L Aspartate + ATP ⇌ 4 Phospho L aspartate + ADP in the cytosol. aspartate kinase (EC 2.7.2.4), encoded by lp_0979 or lp_2308.
- L Aspartate 4 semialdehyde + NADP+ + Phosphate ⇌ 4 Phospho L aspartate + H + Nicotinamide adenine dinucleotide phosphate reduced in the cytosol. aspartate semialdehyde dehydrogenase (EC 1.2.1.11), encoded by lp_2570 or lp_1346.
- D Aspartate ⇌ L Aspartate in the cytosol. aspartase racemase (EC 5.1.1.13), encoded by lp_1523.
- L Aspartate + ATP + tRNA Asp → AMP + L Aspartyl tRNA Asp + H + Diphosphate in the cytosol. Aspartyl tRNA synthetase (EC 6.1.1.12), encoded by lp_1980.
- 0.125 L Alanyl tRNA Ala + 0.04 L Arginyl tRNA Arg + 0.06 L Asparaginyl tRNA Asn + 0.06 L Aspartyl tRNA Asp + 0.306 ATP + 0.011 L Cysteinyl tRNA Cys + 0.083 L Glutaminyl tRNA Gln + 0.023 L Glutamyl tRNA Glu + 0.084 Glycyl tRNA Gly + 2 GTP + 2.306 H2O + 0.017 L Histidyl tRNA His + 0.043 L Isoleucyl tRNA Ile + 0.078 L Leucyl tRNA Leu + 0.066 L Lysine tRNA Lys + 0.022 L Methionyl tRNA Met + 0.034 L Phenylalanyl tRNA Phe + 0.04 L Prolyl tRNA Pro + 0.056 L Seryl tRNA Ser + 0.064 L Threonyl tRNA Thr + 0.006 L Tryptophanyl tRNA Trp + 0.028 L Tyrosyl tRNA Tyr + 0.06 L Valyl tRNA Val → 0.001 L plantarum specific protein composition for biomass version 60 + 0.306 ADP + 2 GDP + 2.306 H + 2.306 Phosphate + 0.125 tRNA Ala + 0.04 tRNA Arg + 0.06 tRNA Asn + 0.06 tRNA Asp + 0.011 tRNA Cys + 0.106 tRNA Glu + 0.084 tRNA Gly + 0.017 tRNA His + 0.043 tRNA Ile + 0.078 tRNA Leu + 0.066 tRNA Lys + 0.022 tRNA Met + 0.034 tRNA Phe + 0.04 tRNA Pro + 0.056 tRNA Ser + 0.064 tRNA Thr + 0.006 tRNA Trp + 0.028 tRNA Tyr + 0.06 tRNA Val in the cytosol. protein synthesis LPL belonging to biomass version 60, no gene assigned.
- L Alanine + ATP + tRNA Ala → L Alanyl tRNA Ala + AMP + H + Diphosphate in the cytosol. Alanyl tRNA synthetase (EC 6.1.1.7), encoded by lp_2277.
- L Asparagine + ATP + tRNA Asn → AMP + L Asparaginyl tRNA Asn + H + Diphosphate in the cytosol. Asparaginyl tRNA synthetase (EC 6.1.1.22), encoded by lp_1740 or lp_0956.
- ATP + L Cysteine + tRNA Cys → AMP + L Cysteinyl tRNA Cys + H + Diphosphate in the cytosol. Cysteinyl tRNA synthetase (EC 6.1.1.16), encoded by lp_0610.
- ATP + L Glutamate + tRNA Glu → AMP + L Glutamyl tRNA Glu + H + Diphosphate in the cytosol. Glutamyl tRNA synthetase (EC 6.1.1.17), encoded by lp_0609.
- ATP + Glycine + tRNA Gly → AMP + Glycyl tRNA Gly + H + Diphosphate in the cytosol. Glycyl tRNA synthetase (EC 6.1.1.14), encoded by lp_1964 and lp_1965.
- ATP + L Histidine + tRNA His → AMP + H + L Histidyl tRNA His + Diphosphate in the cytosol. Histidyl tRNA synthetase (EC 6.1.1.21), encoded by lp_2561 or lp_1981.
- ATP + L Isoleucine + tRNA Ile → AMP + H + L Isoleucyl tRNA Ile + Diphosphate in the cytosol. Isoleucyl tRNA synthetase (EC 6.1.1.5), encoded by lp_2187.
- ATP + L Leucine + tRNA Leu → AMP + H + L Leucyl tRNA Leu + Diphosphate in the cytosol. Leucyl tRNA synthetase (EC 6.1.1.4), encoded by lp_1316.
- ATP + L Lysine + tRNA Lys → AMP + H + L Lysine tRNA Lys + Diphosphate in the cytosol. Lysyl tRNA synthetase (EC 6.1.1.6), encoded by lp_0550.
- L Lysine tRNA Lys + 0.01 Phospatidylglycerol LPL specific → 0.01 1 lysyl phosphatidyl glycerol LPL specific + tRNA Lys in the cytosol. lysylphosphatidyl glycerol synthetase, encoded by lp_0690.
- ATP + L Methionine + tRNA Met → AMP + H + L Methionyl tRNA Met + Diphosphate in the cytosol. Methionyl tRNA synthetase (EC 6.1.1.10), encoded by lp_0454.
- ATP + L Phenylalanine + tRNA Phe → AMP + H + L Phenylalanyl tRNA Phe + Diphosphate in the cytosol. Phenylalanyl tRNA synthetase (EC 6.1.1.20), encoded by lp_1558 and lp_1559.
- ATP + L Proline + tRNA Pro → AMP + H + Diphosphate + L Prolyl tRNA Pro in the cytosol. Prolyl tRNA synthetase (EC 6.1.1.15), encoded by lp_2048.
- ATP + L Serine + tRNA Ser → AMP + H + Diphosphate + L Seryl tRNA Ser in the cytosol. Seryl tRNA synthetase (EC 6.1.1.11), encoded by lp_1012 or lp_0501.
- ATP + L Threonine + tRNA Thr → AMP + H + Diphosphate + L Threonyl tRNA Thr in the cytosol. Threonyl tRNA synthetase (EC 6.1.1.3), encoded by lp_1514.
- ATP + tRNA Trp + L Tryptophan → AMP + H + Diphosphate + L Tryptophanyl tRNA Trp in the cytosol. Tryptophanyl tRNA synthetase (EC 6.1.1.2), encoded by lp_0434.
- ATP + tRNA Tyr + L Tyrosine → AMP + H + Diphosphate + L Tyrosyl tRNA Tyr in the cytosol. Tyrosyl tRNA synthetase (EC 6.1.1.1), encoded by lp_2807.
- ATP + tRNA Val + L Valine → AMP + H + Diphosphate + L Valyl tRNA Val in the cytosol. Valyl tRNA synthetase (EC 6.1.1.9), encoded by lp_2322.
- L Glutamate + H2O + NADP+ ⇌ 2 Oxoglutarate + H + Nicotinamide adenine dinucleotide phosphate reduced + Ammonium in the cytosol. glutamate dehydrogenase NADP (EC 1.4.1.4), encoded by lp_1169.
- 4 Aminobutanoate + 2 Oxoglutarate → L Glutamate + Succinic semialdehyde in the cytosol. 4 aminobutyrate transaminase (EC 2.6.1.19), encoded by lp_1721.
- D Glutamate ⇌ L Glutamate in the cytosol. glutamate racemase (EC 5.1.1.3), encoded by lp_2268.
- L Glutamate + 3 Imidazol 4 yl 2 oxopropyl phosphate → 2 Oxoglutarate + H + L Histidinol phosphate in the cytosol. histidinol phosphate transaminase (EC 2.6.1.9), encoded by lp_2551.
- 2 Oxoglutarate + L Leucine ⇌ 4 Methyl 2 oxopentanoate + L Glutamate in the cytosol. leucine transaminase (EC 2.6.1.42), encoded by lp_2390.
- 4 Methyl 2 oxopentanoate + H + Nicotinamide adenine dinucleotide reduced ⇌ L 2 hydroxyisocaproate + NAD+ in the cytosol. L 2 hydroxyisocaproate dehydrogenase, encoded by lp_1245 or lp_2349 or lp_0350.
- N2 Acetyl L ornithine + L Glutamate ⇌ N Acetyl L glutamate + L Ornithine in the cytosol. ornithine transacetylase (EC 2.3.1.35), encoded by lp_0529.
- N Acetyl L glutamate + ATP → N Acetyl L glutamyl 5 phosphate + ADP in the cytosol. acetylglutamate kinase (EC 2.7.2.8), encoded by lp_0530 or lp_0488.
- 2 Oxoglutarate + L Phenylalanine ⇌ L Glutamate + Phenylpyruvate in the cytosol. phenylalanine transaminase (EC 2.6.1.58), encoded by lp_2551.
- ATP + L Glutamate + 5 6 7 8 Tetrahydrofolate ⇌ ADP + H + Phosphate + Tetrahydrofolyl Glu 2 in the cytosol. TetrahydrofolateL glutamate gamma ligase ADP forming (EC 6.3.2.17), encoded by lp_3296 or lp_2321.
- H2O + L Histidinol phosphate → L Histidinol + Phosphate in the cytosol. histidinol phosphatase (EC 3.1.3.15), encoded by lp_2563 or lp_2558.
- H2O + L Histidinol + 2 NAD+ → 3 H + L Histidine + 2 Nicotinamide adenine dinucleotide reduced in the cytosol. histidinol dehydrogenase (EC 1.1.1.23), encoded by lp_2559.
- H2O + NAD+ + Succinic semialdehyde → 2 H + Nicotinamide adenine dinucleotide reduced + Succinate in the cytosol. succinate semialdehyde dehydrogenase NAD (EC 1.2.1.16), encoded by lp_3092.
- H2O + NADP+ + Succinic semialdehyde → 2 H + Nicotinamide adenine dinucleotide phosphate reduced + Succinate in the cytosol. succinate semialdehyde dehydrogenase NADP (EC 1.2.1.16), encoded by lp_3092.
- 2 ATP + L Glutamine + H2O + Bicarbonate → 2 ADP + Carbamoyl phosphate + L Glutamate + 2 H + Phosphate in the cytosol. carbamoyl phosphate synthase glutamine hydrolysing (EC 6.3.5.5), encoded by (lp_2700 and lp_2701) or (lp_0526 and lp_0527).
- ATP + L Glutamine + H2O + UTP → ADP + CTP + L Glutamate + 2 H + Phosphate in the cytosol. CTP synthase glutamine (EC 6.3.4.2), encoded by lp_0481.
- CTP + H + D Ribitol 5 phosphate → CDPribitol + Diphosphate in the cytosol. CTPD ribitol 5 phosphate cytidylyltransferase (EC 2.7.7.40), encoded by lp_1816.
- D 4 Phosphopantothenate + CTP + L Cysteine → N R 4 Phosphopantothenoyl L cysteine + CDP + H + Phosphate in the cytosol. phosphopantothenate cysteine ligase (EC 6.3.2.5), encoded by lp_1614.
- N R 4 Phosphopantothenoyl L cysteine + H → CO2 + Pantetheine 4 phosphate in the cytosol. phosphopantothenoylcysteine decarboxylase (EC 4.1.1.36), encoded by lp_1614.
- ATP + CMP ⇌ ADP + CDP in the cytosol. cytidylate kinase CMP (EC 2.7.4.14), encoded by lp_1883.
- D Fructose 6 phosphate + L Glutamine → D Glucosamine 6 phosphate + L Glutamate in the cytosol. glutamine fructose 6 phosphate transaminase (EC 2.6.1.16), encoded by lp_0822.
- D Glucosamine 6 phosphate + H2O → D Fructose 6 phosphate + Ammonium in the cytosol. glucosamine 6 phosphate deaminase (EC 3.5.99.6), encoded by lp_0226.
- D Mannose 6 phosphate ⇌ D Fructose 6 phosphate in the cytosol. mannose 6 phosphate isomerase (EC 5.3.1.8), encoded by lp_2384.
- ATP + D Fructose 6 phosphate → ADP + D Fructose 1 6 bisphosphate + H in the cytosol. phosphofructokinase (EC 2.7.1.11), encoded by lp_1898.
- D Glucose 6 phosphate ⇌ D Fructose 6 phosphate in the cytosol. glucose 6 phosphate isomerase (EC 5.3.1.9), encoded by lp_2502.
- NAD+ + D Sorbitol 6 phosphate ⇌ D Fructose 6 phosphate + H + Nicotinamide adenine dinucleotide reduced in the cytosol. sorbitol 6 phosphate dehydrogenase (EC 1.1.1.140), encoded by lp_3623 or lp_3657.
- D Erythrose 4 phosphate + D Xylulose 5 phosphate ⇌ D Fructose 6 phosphate + Glyceraldehyde 3 phosphate in the cytosol. transketolase (EC 2.2.1.1), encoded by lp_3538 or lp_1083 or lp_3135.
- Phosphate + D Xylulose 5 phosphate ⇌ Acetyl phosphate + Glyceraldehyde 3 phosphate + H2O in the cytosol. phosphoketolase (EC 4.1.2.9), encoded by lp_2659 and lp_3551.
- Acetate + ATP ⇌ Acetyl phosphate + ADP in the cytosol. acetate kinase (EC 2.7.2.1), encoded by lp_2242 or lp_0210 or lp_0310.
- Acetyl phosphate + H2O → Acetate + H + Phosphate in the cytosol. acylphosphatase (EC 3.6.1.7), encoded by lp_1554.
- Acetyl CoA + Phosphate ⇌ Acetyl phosphate + CoA in the cytosol. phosphotransacetylase (EC 2.3.1.8), encoded by lp_0807.
- alpha D Ribose 5 phosphate + D Xylulose 5 phosphate ⇌ Glyceraldehyde 3 phosphate + Sedoheptulose 7 phosphate in the cytosol. transketolase (EC 2.2.1.1), encoded by lp_3538 or lp_1083 or lp_3135.
- D Glucosamine 1 phosphate ⇌ D Glucosamine 6 phosphate in the cytosol. phosphoglucosamine mutase (EC 5.4.2.10), encoded by lp_0820.
- L Glutamine + H2O + 5 Phospho alpha D ribose 1 diphosphate → L Glutamate + Diphosphate + 5 Phospho beta D ribosylamine in the cytosol. glutamine phosphoribosyldiphosphate amidotransferase (EC 2.4.2.14), encoded by lp_2723.
- ATP + Glycine + 5 Phospho beta D ribosylamine → ADP + N1 5 Phospho D ribosyl glycinamide + H + Phosphate in the cytosol. phosphoribosylglycinamide synthetase (EC 6.3.4.13), encoded by lp_2719.
- ATP + L Glutamine + H2O + Xanthosine 5 phosphate → AMP + L Glutamate + GMP + 2 H + Diphosphate in the cytosol. GMP synthase glutamine hydrolysing (EC 6.3.5.2), encoded by lp_0914.
- ATP + GMP ⇌ ADP + GDP in the cytosol. guanylate kinase GMPATP (EC 2.7.4.8), encoded by lp_1612 or lp_0866.
- dATP + GMP ⇌ dADP + GDP in the cytosol. guanylate kinase GMPdATP (EC 2.7.4.8), encoded by lp_1612 or lp_0866.
- GMP + 2 H + Nicotinamide adenine dinucleotide phosphate reduced → IMP + NADP+ + Ammonium in the cytosol. GMP reductase (EC 1.7.1.7), encoded by lp_3271.
- H2O + IMP + NAD+ → H + Nicotinamide adenine dinucleotide reduced + Xanthosine 5 phosphate in the cytosol. IMP dehydrogenase (EC 1.1.1.205), encoded by lp_3194.
- L Malate + NAD+ ⇌ H + Nicotinamide adenine dinucleotide reduced + Oxaloacetate in the cytosol. malate dehydrogenase (EC 1.1.1.37), encoded by lp_3150.
- ATP + Oxaloacetate → ADP + CO2 + Phosphoenolpyruvate in the cytosol. phosphoenolpyruvate carboxykinase (EC 4.1.1.49), encoded by lp_3418.
- ADP + H + Phosphoenolpyruvate → ATP + Pyruvate in the cytosol. pyruvate kinase (EC 2.7.1.40), encoded by lp_1897.
- ATP + Bicarbonate + Pyruvate → ADP + H + Oxaloacetate + Phosphate in the cytosol. pyruvate carboxylase (EC 6.4.1.1), encoded by lp_2136.
- CoA + NAD+ + Pyruvate → Acetyl CoA + CO2 + Nicotinamide adenine dinucleotide reduced in the cytosol. pyruvate dehydrogenase (EC 1.2.1.51), encoded by (lp_2153 and lp_2154) and lp_2152 and lp_2151.
- Acetaldehyde + CoA + NAD+ ⇌ Acetyl CoA + H + Nicotinamide adenine dinucleotide reduced in the cytosol. acetaldehyde dehydrogenase acetylating (EC 1.2.1.10), encoded by lp_3662 or lp_0329.
- Acetyl CoA + ATP + Bicarbonate → ADP + H + Malonyl CoA + Phosphate in the cytosol. acetyl CoA carboxylase (EC 6.4.1.2), encoded by (lp_0592 and (lp_0362 or lp_0589) and lp_0590 and lp_0591 and (lp_0337 or lp_0854)) or (lp_1680 and (lp_1676 or lp_0362) and lp_1678 and lp_1679 and (lp_0337 or lp_0854)).
- Acetyl CoA + D Glucosamine 1 phosphate → N Acetyl D glucosamine 1 phosphate + CoA + H in the cytosol. glucosamine 1 phosphate N acetyltransferase (EC 2.3.1.157), encoded by lp_0467.
- N Acetyl D glucosamine 1 phosphate + H + UTP → Diphosphate + UDP N acetyl D glucosamine in the cytosol. UDP N acetylglucosamine diphosphorylase (EC 2.7.7.23), encoded by lp_0467.
- UDP N acetyl D glucosamine + Undecaprenyl phosphate → UMP + Undecaprenyl diphospho N acetyl glucosamine in the cytosol. UDP N acetylglucosamineundecaprenylphosphate N acetylglucosamine 1 phosphate transferase, encoded by lp_0730.
- UDP N acetyl D mannosamine + Undecaprenyl diphospho N acetyl glucosamine → H + UDP + Undecaprenyl diphospho N acetylglucosamine N acetylmannosamine in the cytosol. N acetylglucosaminyldiphospho undecaprenol N acetyl beta D mannosaminyltransferase (EC 2.4.1.187), encoded by lp_0564.